Lipid metabolic pathway in S
Advances in Metabolic Engineering of Saccharomyces cerevisiae for Cocoa Butter Equivalent Production. Mengge Wang, et al. Front Bioeng Biotechnol. 2020;8:594081. PMC7594527, F1

Lipid metabolic pathway in S. cerevisiae and lipid biosynthetic pathway in plant cell. (A) Lipid metabolic pathway in S. cerevisiae, including the biosynthesis and degradation, was described. The key enzymes were listed. Abbreviations: Glc-6-p, glucose 6 phosphate; DHAP, dihydroxyacetone phosphate; G-3-P, glyceraldehyde 3-phosphate; LPA, lysophophatidic acid; PA, phosphatidic acid; DAG, diacylglycerol; TAG, triacylglycerols; FFA, free fatty acid; TCA cycle, tricarboxylic acid cycle; PDHC, pyruvate dehydrogenase complex; PDC, pyruvate decarboxylase; ALD, acetaldehyde dehydrogenase; ACS, acetyl-CoA synthetase; ER, endoplasmic reticulum; (B) Lipid biosynthetic pathway in plant cell. Abbreviations: HtACCase, heteromeric acetyl-CoA carboxylase; ACP, acyl carrier protein; MAT, plastidial malonyl-CoA-ACP malonyltransferase; KAS, ketoacyl-ACP synthase; KAR, plastidial ketoacyl-ACP reductase; HAD, plastidial hydroxyacyl-ACP dehydrase; ENR1, plastidial enoyl-ACP reductase; FAB2, stearoyl-ACP desaturase; FATA, acyl-ACP thioesterase; FATB, acyl-ACP thioesterase; LACS, long-chain acyl-CoA synthetase; FAD2, ER oleate desaturase; FAD3, ER linoleate desaturase; KCS, β-Ketoacyl-CoA synthase; KCR, ketoacyl-CoA reductase; ECR, enoyl-CoA reductase; HmACCase, homomeric acetyl-CoA carboxylase; LPCAT, lysophosphatidylcholine acyltransferase; PDAT, phospholipid:diacylglycerol acyltransferase; GPAT, glycerol-3-phosphate acyltransferase; LPAT, lysophosphatidic acid acyltransferase; PAP, phosphatidic acid phosphatase; DGAT, acyl-CoA:diacylglycerol acyltransferase; G3P, glycerol-3-phosphate. Dashed arrows indicate multiple steps, and solid lines indicate a single step in the metabolic pathway.

Automatic matches of the figure's words to Homo sapiens gene names (unchecked): LPA, PDC, SI, PC
